Pathway: molybdopterin biosynthesis
Organism: Archaeoglobus fulgidus (strain ATCC 49558 / DSM 4304 / JCM 9628 / NBRC 100126 / VC-16)

Class: Cofactor biosynthesis

Member: Probable GTP 3',8-cyclase, gene moaA (AF_2006), UniProt O28273, EC 4.1.99.22
  GTP + AH2 + S-adenosyl-L-methionine = (8S)-3',8-cyclo-7,8-dihydroguanosine 5'-triphosphate + 5'-deoxyadenosine + L-methionine + A + H(+) [RHEA:49576]
  Cofactors: [4Fe-4S] cluster
  Function: Catalyzes the cyclization of GTP to (8S)-3',8-cyclo-7,8-dihydroguanosine 5'-triphosphate.
  Evidence for the pathway: by sequence model
Member: Probable cyclic pyranopterin monophosphate synthase, gene moaC (AF_2150), UniProt O28132, EC 4.6.1.17
  (8S)-3',8-cyclo-7,8-dihydroguanosine 5'-triphosphate = cyclic pyranopterin phosphate + diphosphate [RHEA:49580]
  Evidence for the pathway: by sequence model
